# CzcR (czcR, PA2523)

Organism: Pseudomonas aeruginosa PAO1
Location: Cytoplasmic
General function: phosphorelay signal transduction system, positive regulation of transporter activity, positive regulation of multi-organism process, negative regulation of secondary metabolite biosynthetic process, positive regulation of single-species biofilm formation on inanimate substrate, positive regulation of proteolysis, regulation of transcription, DNA-templated
Specific function: DNA binding, phosphorelay response regulator activity

## Gene Ontology
Function: DNA binding; phosphorelay response regulator activity
Process: phosphorelay signal transduction system; positive regulation of transporter activity; positive regulation of multi-organism process; negative regulation of secondary metabolite biosynthetic process; positive regulation of single-species biofilm formation on inanimate substrate; positive regulation of proteolysis; regulation of transcription, DNA-templated